MNXR185282: reaction in the MetaNetX namespace

Reaction: BCCP-monomers (MNXM16230) + nicotinamide (MNXM216) + 2''-O-acetyl-ADP-D-ribose (MNXM732228) = H(+) (MNXM1) + N(6)-acetyl-L-lysine residue (MNXM726992) + NAD(+) (MNXM8) + H2O (WATER)
Mass and charge balanced.
Compounds:
- BCCP-monomers (MNXM16230; seedM:cpd22422), C6H14N2O*2, charge 2, SMILES [*][NH2+][C@@H](CCCC[NH3+])C([*])=O
- nicotinamide (MNXM216; chebi:17154), C6H6N2O, charge 0, SMILES NC(=O)C1=CC=CN=C1
- 2''-O-acetyl-ADP-D-ribose (MNXM732228; chebi:83767), C17H23N5O15P2, charge -2, SMILES CC(=O)O[C@H]1C(O)O[C@H](COP(=O)([O-])OP(=O)([O-])OC[C@H]2O[C@@H](N3C=NC4=C(N)N=CN=C43)[C@H](O)[C@@H]2O)[C@H]1O
- H(+) (MNXM1; mnx:PROTON), H, charge 1, SMILES [H+]
- N(6)-acetyl-L-lysine residue (MNXM726992; chebi:61930), C8H14N2O2*2, charge 0, SMILES [*]N[C@@H](CCCCNC(C)=O)C([*])=O
- NAD(+) (MNXM8; chebi:57540), C21H26N7O14P2, charge -1, SMILES NC(=O)C1=CC=C[N+]([C@@H]2O[C@H](COP(=O)([O-])OP(=O)([O-])OC[C@H]3O[C@@H](N4C=NC5=C4N=CN=C5N)[C@H](O)[C@@H]3O)[C@@H](O)[C@H]2O)=C1
- H2O (WATER; mnx:WATER), H2O, charge 0, SMILES [H]O[H]

The same reaction in each source database:
- ModelSEED rxn43637: H2O + NAD + Tubulin-acetyl-L-lysine = Nicotinamide + BCCP-monomers + O-Acetyl-ADP-ribose
